Text mining of the figure suggests these Homo sapiens genes: CXCL10, IFNGR1, STAT1

Caption: Schematic of positive feedback for self-driving of NK-92-αFR-CAR-CXCR3A cells based on IFN-γ and TNF-α synergistically induced high CXCL10 expression. In the antitumor process, IFN-γ and TNF-α secreted by NK-92-αFR-CAR-CXCR3A cells synergistically induced high expression of CXCL10 in ovarian cancer cells through JAK-STAT1 and NF-κB signaling pathways, respectively. Under the action of CXCL10, NK-92-αFR-CAR-CXCR3A cells continue to chemotactically migrate into tumor tissues, which can not only make ovarian cancer cells secrete more CXCL10, but also further enhance the antitumor effects
Paper: Construction of self-driving anti-αFR CAR-engineered NK cells based on IFN-γ and TNF-α synergistically induced high expression of CXCL10. Min He, et al. Neoplasia. 2024 Dec;58(NA). PMC11489333, F8
Pathway figure: Positive feedback for self-driving of NK-92AFR-CAR-CXCR3A cells based on IFNG and TNFA synergistically induced high CXCL10 expression
